Gene cluster studied by experiment.
Organism: Caldicellulosiruptor sp. Rt8B.4
Genome: L18965.1, 1-6760
Loci: ORF1-ORF2-xylR-xynA-ORF5-ORF6
Evidence: enzyme activity assay
PMID: 8920183

Genes in order:

gnl|TC-DB|Q72H67|3.A.1.1.25, 1-423 (+): transporter, TC 3.A.1.1.25
gnl|TC-DB|G4FGN6|3.A.1.1.41, 456-1283 (+): transporter, TC 3.A.1.1.41
xylR, 1371-2570 (+): transcription factor, MarR,DBD-SUPERFAMILY + 0040266
xynA, 2599-4653 (+): CAZyme, CBM22 + CBM22 + GH10
AAB42045.1, 4887-5498 (+)
AAB42046.1, 5554-6760 (+)

This is xylan degradation locus of Caldicellulosiruptor sp. Rt8B.4 (PUL0078).